tremulacin
Homo sapiens, Comparative Toxicogenomics Database, MeSH C095421

Interactions in context:
- tremulacin inhibits the reaction [TNF protein results in decreased secretion of COL1A1 protein] (PMID 39127184)
- tremulacin affects the reaction [TNF protein results in decreased expression of HMOX1 protein] (PMID 39127184)
- tremulacin inhibits the reaction [TNF protein results in increased secretion of MMP1 protein] (PMID 39127184)
- tremulacin inhibits the reaction [TNF protein results in increased expression of PTGS2 protein] (PMID 39127184)

Effects on cell and tissue processes:
- tremulacin inhibits the reaction [[lipopolysaccharide, Escherichia coli O111 B4 results in increased prostaglandin transport] which results in increased export of Dinoprostone], in Leukocytes, Mononuclear (PMID 34681798)
- tremulacin inhibits the reaction [[TNF protein results in increased reactive oxygen species metabolic process] which results in increased abundance of Reactive Oxygen Species], in Dermis, Fibroblasts, Cells, Cultured, Intracellular Space (PMID 39127184)
